Relations of Homo sapiens RIPK4 in HumanCyc, through Pathway Commons
The pairs below are inferred automatically from reactions and complexes. Any citations are for those, not for the pair itself.

RIPK4 catalyses a step that follows the step catalysed by OGA [PMID 11788610].